Reaction: 2 NADH + 2 H(+) + all-trans-(3S,3'S)-astaxanthin + 2 O2 = (2R,2'R,3S,3'S)-2,2',3,3'-Tetrahydroxy-beta,beta-carotene-4,4'-dione + 2 NAD(+) + 2 H2O
Mass and charge balanced.
Compounds:
- NADH (MNXM10; chebi:57945), C21H27N7O14P2, charge -2, SMILES NC(=O)C1=CN([C@@H]2O[C@H](COP(=O)([O-])OP(=O)([O-])OC[C@H]3O[C@@H](N4C=NC5=C4N=CN=C5N)[C@H](O)[C@@H]3O)[C@@H](O)[C@H]2O)C=CC1
- H(+) (MNXM1; mnx:PROTON), H, charge 1, SMILES [H+]
- all-trans-(3S,3'S)-astaxanthin (MNXM4475; chebi:40968), C40H52O4, charge 0, SMILES CC1=C(/C=C/C(C)=C/C=C/C(C)=C/C=C/C=C(C)/C=C/C=C(C)/C=C/C2=C(C)C(=O)[C@@H](O)CC2(C)C)C(C)(C)C[C@H](O)C1=O
- O2 (MNXM735438; chebi:15379), O2, charge 0, SMILES O=O
- (2R,2'R,3S,3'S)-2,2',3,3'-Tetrahydroxy-beta,beta-carotene-4,4'-dione (MNXM147704; chebi:177675), C40H52O6, charge 0, SMILES CC1=C(/C=C/C(C)=C/C=C/C(C)=C/C=C/C=C(C)/C=C/C=C(C)/C=C/C2=C(C)C(=O)[C@@H](O)[C@H](O)C2(C)C)C(C)(C)[C@@H](O)[C@H](O)C1=O
- NAD(+) (MNXM8; chebi:57540), C21H26N7O14P2, charge -1, SMILES NC(=O)C1=CC=C[N+]([C@@H]2O[C@H](COP(=O)([O-])OP(=O)([O-])OC[C@H]3O[C@@H](N4C=NC5=C4N=CN=C5N)[C@H](O)[C@@H]3O)[C@@H](O)[C@H]2O)=C1
- H2O (WATER; mnx:WATER), H2O, charge 0, SMILES [H]O[H]

The same reaction in each source database:
- MetaCyc: (3S,3'S)-astaxanthin + 2 NADH + 2 H+ + 2 dioxygen = 2,3,2',3'-tetrahydroxy-beta,beta-carotene-4,4'-dione + 2 NAD+ + 2 H2O
- ModelSEED: 2 NADH + 2 O2 + 2 H+ + 3,3'-dihydroxy-4,4'-diketo-beta,beta-carotene = 2 H2O + 2 NAD + 2,2'-dihydroxyastaxanthin

Names: astaxanthin hydroxylase
EC numbers: 1.14.13
Source identifiers: MetaCyc RXN-16438, ModelSEED rxn43694
MetaNetX MNXR120087
